polymethylated quercetin glucoside biosynthesis II-quercetagetin series (Chrysosplenium)

Organisms with evidence: Chrysosplenium americanum
Source: PlantCyc 17.0

Identifier: PWY-7151
Pathway class: Flavonol Biosynthesis
Part of: superpathway of polymethylated quercetin/quercetagetin glucoside biosynthesis (Chrysosplenium)
Linked pathways: 3,7,4'-trimethylquercetagetin -> polymethylated quercetin glucoside biosynthesis I-quercetin series (Chrysosplenium); 3,7-dimethylquercetin -> polymethylated quercetin glucoside biosynthesis I-quercetin series (Chrysosplenium)
Expected taxonomic range: Gunneridae
References: PMID 15596008, 1068865, 3994393, 3994394, 16663104, 6236078, 11068865

Summary:
Quercetagetin is the 6-hydroxylated derivative of quercetin. Although quercetagetin itself is not utilized by any enzyme of this pathway it signifies the pathway that branches off the polymethylated quercetin glucoside biosynthesis I - quercetin series (Chrysosplenium) by introducing a hydroxyl group to the 6-position (A-ring) of the flavonol quercetin. The polymethylated quercetagetin glucoside pathway accumulates four major glucosides in Chrysosplenium americanum 3,7,4'-trimethylquercetagetin 3'-O-β-D-glucoside and 3,6,7,4'-tetramethylquercetagetin 3'-O-β-D-glucoside and the two main glucosides of the pathway, i.e. the 2'-hydroxy derived 2'-hydroxy 3,6,7,4'-tetramethylquercetagetin 3'-O-β-D-glucoside and 3,6,7,2',4'-pentamethylquercetagetin 3'-O-β-D-glucoside. The intermediate metabolites are below the detection limit in the corresponding plant tissues which required meticulous in vitro experiments to characterize their biosynthesis. The formation of the polymethylated quercetagetin glucosides are carried out in a coordinated and highly ordered sequence. The first committed step of this pathway is the 6-hydroxylation of partial methylated quercetins such as 3,7-dimethylquercetin and 3,7,4'-trimethylquercetin [PMID 11068865] [PMID 15596008] which established the quercetagetin character of the compounds. A series of 3'-, ( [PMID 3994393]) 6, ( [PMID 3994393]) and 4'-O-specific methyltransferases ([PMID 3994393] [PMID 3994394]) lead to 3,6,7,4'-tetramethylquercetagetin which is a metabolite that stands between the quercetagetins of the upstream and the 2'-hydroxy quercetagetins of the downstream portion of the pathway. The catalytic action of the putative 2'-monooxygenase, which remains to be characterized, yields 2'-hydroxy 3,6,7,4'-tetramethylquercetagetin which in turn is the starting metabolite to produce 2'-hydroxy 3,6,7,4'-tetramethylquercetagetin 3'-O-β-D-glucoside and 3,6,7,2',4'-pentamethylquercetagetin 3'-O-β-D-glucoside in either a catalytic sequence of 3'-O-glucosyltransferase [PMID 16663104] [PMID 6236078] followed by a 2'-O-specific methyltransferase or a metabolic sequence that proceeds vice versa. All of the above enzymes are highly substrate- and position-specific catalyzing only the corresponding A-, (6) and B-ring (2',3',4') positions and exclusively accept only the respective di-, tri-, tetra-, or pentamethylated flavonols. The final polymethylated glucosides of quercetin could be localized in the cell walls of leaf epidermal and mesophyll cells utilizing immunofluorescence, immunogold labeling and electron microscope observations. Immunogold labeling was also employed to pinpoint the location of the 3'-O-glucosyltransferase to the periplasmic region of cells, which appears to be loosely associated with membrane structures and vesicles of ER. The highly coordinated and stepwise sequence of methylation, hydroxylation and glucosylation of the pathway as well as the location of final products prompted the proposal of a multienzyme system. This multienzyme complex is localized at the ER where the pathway is executed and from which vesicles transport and eventually excrete the final products into or near the cell wall. Note regarding the numbering of the B-ring The usual consecutive numeration of the C-atoms of the B-ring is clockwise, starting on the C-atom connected to the side-chain. The 3'- and 5'-position are similar as they are both in meta-position to the side-chain. However, when the 2'-position is substituted the 3'-position is often designated as 5'-position in the literature. In order to maintain consistency and to avoid confusion all compounds and enzymes of the pathway are depicted and named according to the consecutive, clockwise numeration of the B-ring whether or not the 2'-position is substituted, i.e. 3' is not replaced by 5' in neither structure nor naming.

Reactions in order:
1. 3,7-dimethylquercetin + 2-oxoglutarate + dioxygen => 3,7-dimethylquercetagetin + succinate + CO2 (EC 1.14.11; RXN-13839)
   enzyme: 3,7-dimethylquercetin 6-hydroxylase [Chrysosplenium americanum], encoded by F6H; inhibited by EDTA; evidence: PMID 11068865, 15596008. Note: A flavonol 6-hydroxylase activity was identified and purified to near homogeneity from shoot tips of Chrysosplenium americanum. The purification protocol employed both cosubstrate (2-oxoglutarate)-, and immunoaffinity (dioxygenase antibody) chromatography resulting in a purified enzyme free of contaminating enzyme impurities. The monomeric enzyme was able to introduce a 6-hydroxyl group to the A-ring of |345-TRIHYDROXY-37-DIMETHOXYFLAVONE| and 3,7,4'-trimethylquercetin to yield 3,7-dimethylquercetagetin (77% relative activity) and 3,7,4'-trimethylquercetagetin (100%), respectively. Testing a range of polymethylated flavonol substrates indicates the importance of a 7-methoxy group for enzyme activity. It could be demonstrated that the 6-hydroxylation reaction was catalyzed by a 2-oxoglutarate-dependent dioxygenase which followed the reaction mechanism of an ordered TerTer sequence with 2-oxoglutarate binding first, followed by oxygen and the di- or trimethylquercetin and the reversed order at product release. The purified native flavonol 6-hydroxylase was used to obtain a cDNA (partial cds) encoding the flavonol 6-hydroxylase from a Chrysosplenium americanum shoot tip cDNA library. The obtained flavonol 6-hydroxylase (F6H) was recombinantly expressed in prokaryotes (E.coli) and eucaryotes (Komagataella pastoris) to confirm the molecular function. Both recombinant flavonol 6-hydroxylases (bacterial and yeast) confirmed the accepted substrate range of the native enzyme exhibiting high substrate and position specificity. In comparison with related enzymes F6H showed high conservation degrees in the iron and cosubstrate binding motifs but less in other regions which probably reflects differences in substrate specificity. The F6H is a single copy gene in the genome of Chrysosplenium americanum.
2. S-adenosyl-L-methionine + 3,7-dimethylquercetagetin => H+ + S-adenosyl-L-homocysteine + 3,6,7-trimethylquercetagetin (EC 2.1.1.84; 2.1.1.84-RXN)
   enzyme: 3,7-dimethylquercetagetin 6-O-methyltransferase [Chrysosplenium americanum], gene not recorded; inhibited by K+, EDTA, Ca2+, Mn2+, p-chloromercuribenzoate; evidence: PMID 3994393, 3994394. Note: A 6-O-methyltransferase involved in the sequential methylation of quercetin in Chrysosplenium americanum was identified, partially purified and biochemically characterized. The 6-O-methyltransferase was shown to catalyze the position-specific methylation of 3,7-dimethylquercetagetin to form 3,6,7-trimethylquercetagetin and yielding 3,6,7,3'-tetramethylquercetagetin when 3,7,3'-trimethylquercetagetin was used as substrate in the assay. Only one other hydroxyflavonol, i.e. 8-hydroxykaempferol (25% relative activity) was further accepted for methylation. Although not explicitly used as substrate in experiments 3,7,4'-trimethylquercetagetin is expected to be accepted by the 6-O-methyltransferase to form 3,6,7,4'-tetramethylquercetagetin as this is one of the main precursor metabolites on the way to the final polymethylated quercetin/quercetagetin glucosides. The 6-O-methyltransferase required Mg2+ for enzyme activity. As determined from catalytic data the 6-O-methylation follows the 4'-O-methylation in the stepwise methylation of quercetin. The 6-O-methyltransferase was inhibited by its own substrate indicating that their in vivo level was constantly lower than the Km of the enzyme hence providing a feedback loop to more upstreams located enzymes. From the kinetics of the reaction and reaction partners a sequential binding mechanism was concluded.
3. S-adenosyl-L-methionine + 3,6,7-trimethylquercetagetin => 3,6,7,4'-tetramethylquercetagetin + S-adenosyl-L-homocysteine + H+ (EC 2.1.1; RXN-13855)
   enzyme: 3,6,7-trimethylquercetagetin 4'-O-methyltransferase [Chrysosplenium americanum], gene not recorded; evidence: PMID 3994393. Note: The partially purified O-methyltransferase from Chrysosplenium americanum was found to catalyze the O-methylation of 3,7-dimethylquercetagetin at the 3'-position. The enzyme neither used quercetin as substrate nor methylated any other position of 3,7-dimethylquercetagetin. The designation of the methyltransferase as 3'-O-methyltransferase has been questioned in a later publication which tagged the methyltransferase as 4'-O-methyltransferase. However, the methylation of 3,7-dimethylquercetagetin to form 3,7,3'-trimethylquercetagetin has not been retracted and awaits further clarification. When 3,6,7-trimethylquercetagetin was used as substrate in assays with partially purified O-methyltransferases 3,6,7,4'-tetramethylquercetagetin was identified through co-chromatography with reference compounds among the enzymatic products indicating the catalytic action of an 4'-methyltransferase on this substrate. However, the identity of the enzyme catalyzing this specific reaction remains to be resolved.
4. S-adenosyl-L-methionine + 3,7-dimethylquercetagetin => 3,7,4'-trimethylquercetagetin + S-adenosyl-L-homocysteine + H+ (EC 2.1.1; RXN-13842)
   enzyme: 3,7-dimethylquercetagetin 4'-O-methyltransferase [Chrysosplenium americanum], gene not recorded; inhibited by p-chloromercuribenzoate, N-ethylmaleimide; evidence: PMID 3994393, 3994394. Note: Chrysosplenium americanum plants were used to identify, isolate and partially purify a 4'-O-methyltransferase involved in the sequential polymethylation of quercetin. The 4'-O-methyltransferase was able to methylate the 4'-position (B-ring) of both 3,7-dimethylated quercetin and its 6-hydroxy analog quercetagetin yielding 3,7,4'-trimethylquercetin and 3,7,4'-trimethylquercetagetin. The 4'-O-methylation is considered a follow up step in the methylation sequence after the 7-position of 3-O-methylquercetin (quercetin series) and the introduction of hydrogen to the 6-position forming 3,7-dimethylquercetagetin (quercetagetin series) has been accomplished. The reaction mechanism was derived from kinetic data and proposed to be a sequential ordered reaction mechanism with S-adenosyl-L-methionine and S-adenosyl-L-homocysteine as leading reaction partners.
   follows step 1
5. S-adenosyl-L-methionine + 3,7,4'-trimethylquercetagetin => 3,6,7,4'-tetramethylquercetagetin + S-adenosyl-L-homocysteine + H+ (EC 2.1.1; RXN-13843)
   enzyme: 3,7,4'-trimethylquercetagetin 6-O-methyltransferase [Chrysosplenium americanum], gene not recorded; inhibited by K+, Ca2+, Mn2+, p-chloromercuribenzoate, EDTA; evidence: PMID 3994393, 3994394. Note: A 6-O-methyltransferase involved in the sequential methylation of quercetin in Chrysosplenium americanum was identified, partially purified and biochemically characterized. The 6-O-methyltransferase was shown to catalyze the position-specific methylation of 3,7-dimethylquercetagetin to form 3,6,7-trimethylquercetagetin and yielding 3,6,7,3'-tetramethylquercetagetin when 3,7,3'-trimethylquercetagetin was used as substrate in the assay. Only one other hydroxyflavonol, i.e. 8-hydroxykaempferol (25% relative activity) was further accepted for methylation. Although not explicitly used as substrate in experiments 3,7,4'-trimethylquercetagetin is expected to be accepted by the 6-O-methyltransferase to form 3,6,7,4'-tetramethylquercetagetin as this is one of the main precursor metabolites on the way to the final polymethylated quercetin/quercetagetin glucosides. The 6-O-methyltransferase required Mg2+ for enzyme activity. As determined from catalytic data the 6-O-methylation follows the 4'-O-methylation in the stepwise methylation of quercetin. The 6-O-methyltransferase was inhibited by its own substrate indicating that their in vivo level was constantly lower than the Km of the enzyme hence providing a feedback loop to more upstreams located enzymes. From the kinetics of the reaction and reaction partners a sequential binding mechanism was concluded.
6. 3,6,7,4'-tetramethylquercetagetin + dioxygen + NADPH + H+ => 2'-hydroxy 3,6,7,4'-tetramethylquercetagetin + NADP+ + H2O (EC 1.14.13; RXN-13848)
   no enzyme is linked to this step in the database
   follows step 3
7. S-adenosyl-L-methionine + 2'-hydroxy 3,6,7,4'-tetramethylquercetagetin => 3,6,7,2',4'-pentamethylquercetagetin + S-adenosyl-L-homocysteine + H+ (EC 2.1.1; RXN-13877)
   no enzyme is linked to this step in the database
8. UDP-α-D-glucose + 3,6,7,2',4'-pentamethylquercetagetin => 3,6,7,2',4'-pentamethylquercetagetin 3'-O-β-D-glucoside + UDP + H+ (EC 2.4.1; RXN-13878)
   enzyme: 3,6,7,2',4'-pentamethylquercetagetin 3'-O-glucosyltransferase [Chrysosplenium americanum], gene not recorded (protein flavonol 3'-O-glucosyltransferase); inhibited by N-ethylmaleimide, Cu2+, Zn2+, mercuriphenyl acetate, 3,6,7,2',4'-pentamethylquercetagetin 3'-O-β-D-glucoside (noncompetitive), p-chloromercuribenzoate, Fe2+; evidence: PMID 16663104, 6236078. Note: A flavonol glucosyltransferase identified from Chrysosplenium americanum was partially purified and its molecular function determined. The flavonol glucosyltransferase was highly substrate and position specific and glucosylated exclusively the 3'-position (B-ring) of 3,7,4'-trimethylquercetagetin (30% relative activity), 3,6,7,4'-tetramethylquercetagetin (30%), 2'-hydroxy 3,6,7,4'-tetramethylquercetagetin (80%) and 3,6,7,2',4'-pentamethylquercetagetin (100%) to yield 3,7,4'-trimethylquercetagetin 3'-O-β-D-glucoside, 3,6,7,4'-tetramethylquercetagetin 3'-O-β-D-glucoside, 2'-hydroxy 3,6,7,4'-tetramethylquercetagetin 3'-O-β-D-glucoside and 3,6,7,2',4'-pentamethylquercetagetin 3'-O-β-D-glucoside, respectively. The flavonol 3'-O-glucosyltransferase was first not separable from the co-eluting flavonol 2'-O-glucosyltransferase. However, both activities could later be resolved by utilizing a combination of UDP-glucuronic acid agarose and dye ligand affinity chromatography on a FPLC-system. The kinetic parameter of the glucosyltransgerase reaction was determined to follow an ordered bi-bi mechanism with UDP-α-D-glucose being the first substrate to bind and UDP the last product released from the enzyme-substrate complex. Although the formed glucosides feedbacks to the reaction in a noncompetitive manner their Ki is so high (mM range) compared to the low Km (uM range) that the reaction is not inhibited which coincides with the accumulation of the respective glucosides in Chrysosplenium tissues. The localization of the flavonol 3'-O-glucosyltransferase could be pinpointed to the periplasmatic region of the cell utilizing the immunogold labeling technique. It was also suggested that both the flavonol 2'- and 3'-O-glucosyltransferases are loosely associated with membrane structures which transport and eventually sequester the final glucosidic products into or near the cell wall
9. UDP-α-D-glucose + 2'-hydroxy 3,6,7,4'-tetramethylquercetagetin => 2'-hydroxy 3,6,7,4'-tetramethylquercetagetin 3'-O-β-D-glucoside + UDP + H+ (EC 2.4.1; RXN-13850)
   enzyme: 2'-hydroxy 3,6,7,4'-tetramethylquercetagetin 3'-O-glucosyltransferase [Chrysosplenium americanum], gene not recorded (protein flavonol 3'-O-glucosyltransferase); inhibited by p-chloromercuribenzoate, Cu2+, 2'-hydroxy 3,6,7,4'-tetramethylquercetagetin 3'-O-β-D-glucoside (noncompetitive), Fe2+, N-ethylmaleimide, Zn2+, mercuriphenyl acetate; evidence: PMID 16663104, 6236078. Note: A flavonol glucosyltransferase identified from Chrysosplenium americanum was partially purified and its molecular function determined. The flavonol glucosyltransferase was highly substrate and position specific and glucosylated exclusively the 3'-position (B-ring) of 3,7,4'-trimethylquercetagetin (30% relative activity), 3,6,7,4'-tetramethylquercetagetin (30%), 2'-hydroxy 3,6,7,4'-tetramethylquercetagetin (80%) and 3,6,7,2',4'-pentamethylquercetagetin (100%) to yield 3,7,4'-trimethylquercetagetin 3'-O-β-D-glucoside, 3,6,7,4'-tetramethylquercetagetin 3'-O-β-D-glucoside, 2'-hydroxy 3,6,7,4'-tetramethylquercetagetin 3'-O-β-D-glucoside and 3,6,7,2',4'-pentamethylquercetagetin 3'-O-β-D-glucoside, respectively. The flavonol 3'-O-glucosyltransferase was first not separable from the co-eluting flavonol 2'-O-glucosyltransferase. However, both activities could later be resolved by utilizing a combination of UDP-glucuronic acid agarose and dye ligand affinity chromatography on a FPLC-system. The kinetic parameter of the glucosyltransgerase reaction was determined to follow an ordered bi-bi mechanism with UDP-α-D-glucose being the first substrate to bind and UDP the last product released from the enzyme-substrate complex. Although the formed glucosides feedbacks to the reaction in a noncompetitive manner their Ki is so high (mM range) compared to the low Km (uM range) that the reaction is not inhibited which coincides with the accumulation of the respective glucosides in Chrysosplenium tissues. The localization of the flavonol 3'-O-glucosyltransferase could be pinpointed to the periplasmatic region of the cell utilizing the immunogold labeling technique. It was also suggested that both the flavonol 2'- and 3'-O-glucosyltransferases are loosely associated with membrane structures which transport and eventually sequester the final glucosidic products into or near the cell wall
   follows step 6
10. S-adenosyl-L-methionine + 2'-hydroxy 3,6,7,4'-tetramethylquercetagetin 3'-O-β-D-glucoside => 3,6,7,2',4'-pentamethylquercetagetin 3'-O-β-D-glucoside + S-adenosyl-L-homocysteine + H+ (EC 2.1.1; RXN-13851)
   enzyme: 2'-hydroxy 3,6,7,4'-tetramethylquercetagetin 3'-O-glucoside 2'-O-methyltransferase [Chrysosplenium americanum], gene not recorded (protein methyl-quercetin/quercetagetin glucoside 2'/3'-Omethyltransferase); inhibited by mercuriphenyl acetate, N-ethylmaleimide, Zn2+. Note: An position-specific O-methyltransferase catalyzing the 3'-position (B-ring) of 3,7,4'-trimethylquercetin 2'-O-β-D-glucoside and the 2'-position (B-ring) of 2'-hydroxy 3,6,7,4'-tetramethylquercetagetin 3'-O-β-D-glucoside yielding 3,7,3',4'-tetramethylquercetin 2'-O-β-D-glucoside and 3,6,7,2',4'-pentamethylquercetagetin 3'-O-β-D-glucoside, respectively has been partially purified from Chrysosplenium americanum. The methyl-quercetin/quercetagetin glucoside 2'/3'-Omethyltransferase only accepted the partially methylated quercetin/quercetagetin glucosides but not their aglycones or any other non-glucosylated flavonol methyl derivatives. The 2'/3'-OMT did not require Mg2+ for enzymatic activity. The 2' and 3'-OMT activities could not be separated but it has been indicated that two different enzymes might be involved in the 2' and 3'-position methylation of the flavonol B-ring.
11. S-adenosyl-L-methionine + 2'-hydroxy 3,6,7,4'-tetramethylquercetagetin => 2'-hydroxy 3,6,7,3',4'-pentamethylquercetagetin + S-adenosyl-L-homocysteine + H+ (EC 2.1.1; RXN-13849)
   enzyme: 2'-hydroxy-3,6,7,4'-tetramethylquercetagetin 3'-O-methyltransferase [Chrysosplenium americanum], encoded by fomt1; inhibited by p-chloromercuribenzoate, Ni2+; evidence: PMID 9002616, 9747535, 15499381. Note: The cDNA encoding a methylquercetin/quercetagetin 3'/5'-O-methyltransferase has been obtained from a cDNA library of Chrysosplenium americanum shoot tips. The cDNA was expressed in Escherichia coli, the resulting protein partially purified and characterized with regard to molecular function and catalytic properties. It could be demonstrated that the methylquercetin/quercetagetin 3'/5'-O-methyltransferase (fomt1) catalyzed the methylation of the 3'-position (B-ring) of partially methylated flavonols with strict position-specificity. Out of the available polymethylated quercetin derivatives the methylquercetin/quercetagetin 3'/5'-O-methyltransferase 3'-O-methylated 3,7,4'-trimethylquercetin and 2'-hydroxy 3,7,4'-trimethylquercetin forming 3,7,3',4'-tetramethylquercetin and 2'-hydroxy 3,7,3',4'-tetramethylquercetin, respectively. In addition, the polymethylated quercetagetin substrates 3,6,7,4'-tetramethylquercetagetin and 2'-hydroxy 3,6,7,4'-tetramethylquercetagetin were suitable substrates for fomt1 to yield the 3'-O-methylated products 3,6,7,3',4'-pentamethylquercetagetin and 2'-hydroxy 3,6,7,3',4'-pentamethylquercetagetin. Although the latter two compounds are considered 'artificial' it was considered possible that an alternate 3'-methylation step exists in the plant that precedes the 2'-glucosylation which is thought to produce the native substrate for the 3'-O-methylation. However, the recombinant enzyme does not accept 2'-hydroxy 3,6,7,4'-tetramethylquercetagetin 3'-O-β-D-glucoside which may indicate flexibility of the pathway beyond its currently known scope and point to the existence of alternate routes within the polymethylation grid. The molecular weight determined by gel filtration indicated the existence of an dimer (78 kDa). However, there are no current data available to confirm the existence of a dimeric OMT which is in contrast to the other monomeric OMT's found in Chrysosplenium. Further experiments have shown that the methylquercetin/quercetagetin 3'/5'-O-methyltransferase was an active monomeric enzyme with a molecular weight of 43 kDa. The importance of Ser 286 with regard to enzyme activity and cosubstrate-binding has been highlighted by replacing Ser 286 with various other amino acid residues which resulted in complete loss of activity towards flavonol substrates. It has been proposed that Ser 286 plays a role in maintaining the functionality of S-adenosyl-L-methionine binding site and active site of the enzyme.
   follows step 6
12. UDP-α-D-glucose + 3,6,7,4'-tetramethylquercetagetin => 3,6,7,4'-tetramethylquercetagetin 3'-O-β-D-glucoside + UDP + H+ (EC 2.4.1; RXN-13875)
   enzyme: 3,6,7,4'-tetramethylquercetagetin 3'-O-glucosyltransferase [Chrysosplenium americanum], gene not recorded (protein flavonol 3'-O-glucosyltransferase); inhibited by mercuriphenyl acetate, Zn2+, N-ethylmaleimide, Fe2+, Cu2+, p-chloromercuribenzoate; evidence: PMID 16663104, 6236078. Note: A flavonol glucosyltransferase identified from Chrysosplenium americanum was partially purified and its molecular function determined. The flavonol glucosyltransferase was highly substrate and position specific and glucosylated exclusively the 3'-position (B-ring) of 3,7,4'-trimethylquercetagetin (30% relative activity), 3,6,7,4'-tetramethylquercetagetin (30%), 2'-hydroxy 3,6,7,4'-tetramethylquercetagetin (80%) and 3,6,7,2',4'-pentamethylquercetagetin (100%) to yield 3,7,4'-trimethylquercetagetin 3'-O-β-D-glucoside, 3,6,7,4'-tetramethylquercetagetin 3'-O-β-D-glucoside, 2'-hydroxy 3,6,7,4'-tetramethylquercetagetin 3'-O-β-D-glucoside and 3,6,7,2',4'-pentamethylquercetagetin 3'-O-β-D-glucoside, respectively. The flavonol 3'-O-glucosyltransferase was first not separable from the co-eluting flavonol 2'-O-glucosyltransferase. However, both activities could later be resolved by utilizing a combination of UDP-glucuronic acid agarose and dye ligand affinity chromatography on a FPLC-system. The kinetic parameter of the glucosyltransgerase reaction was determined to follow an ordered bi-bi mechanism with UDP-α-D-glucose being the first substrate to bind and UDP the last product released from the enzyme-substrate complex. Although the formed glucosides feedbacks to the reaction in a noncompetitive manner their Ki is so high (mM range) compared to the low Km (uM range) that the reaction is not inhibited which coincides with the accumulation of the respective glucosides in Chrysosplenium tissues. The localization of the flavonol 3'-O-glucosyltransferase could be pinpointed to the periplasmatic region of the cell utilizing the immunogold labeling technique. It was also suggested that both the flavonol 2'- and 3'-O-glucosyltransferases are loosely associated with membrane structures which transport and eventually sequester the final glucosidic products into or near the cell wall
   follows step 3, 5
13. S-adenosyl-L-methionine + 3,6,7,4'-tetramethylquercetagetin => 3,6,7,3',4'-pentamethylquercetagetin + S-adenosyl-L-homocysteine + H+ (EC 2.1.1; RXN-13847)
   enzyme: 3,6,7,4'-tetramethylquercetagetin 3'-O-methyltransferase [Chrysosplenium americanum], encoded by fomt1; inhibited by Ni2+, p-chloromercuribenzoate; evidence: PMID 9002616, 9747535, 15499381. Note: The cDNA encoding a methylquercetin/quercetagetin 3'/5'-O-methyltransferase has been obtained from a cDNA library of Chrysosplenium americanum shoot tips. The cDNA was expressed in Escherichia coli, the resulting protein partially purified and characterized with regard to molecular function and catalytic properties. It could be demonstrated that the methylquercetin/quercetagetin 3'/5'-O-methyltransferase (fomt1) catalyzed the methylation of the 3'-position (B-ring) of partially methylated flavonols with strict position-specificity. Out of the available polymethylated quercetin derivatives the methylquercetin/quercetagetin 3'/5'-O-methyltransferase 3'-O-methylated 3,7,4'-trimethylquercetin and 2'-hydroxy 3,7,4'-trimethylquercetin forming 3,7,3',4'-tetramethylquercetin and 2'-hydroxy 3,7,3',4'-tetramethylquercetin, respectively. In addition, the polymethylated quercetagetin substrates 3,6,7,4'-tetramethylquercetagetin and 2'-hydroxy 3,6,7,4'-tetramethylquercetagetin were suitable substrates for fomt1 to yield the 3'-O-methylated products 3,6,7,3',4'-pentamethylquercetagetin and 2'-hydroxy 3,6,7,3',4'-pentamethylquercetagetin. Although the latter two compounds are considered 'artificial' it was considered possible that an alternate 3'-methylation step exists in the plant that precedes the 2'-glucosylation which is thought to produce the native substrate for the 3'-O-methylation. However, the recombinant enzyme does not accept 2'-hydroxy 3,6,7,4'-tetramethylquercetagetin 3'-O-β-D-glucoside which may indicate flexibility of the pathway beyond its currently known scope and point to the existence of alternate routes within the polymethylation grid. The molecular weight determined by gel filtration indicated the existence of an dimer (78 kDa). However, there are no current data available to confirm the existence of a dimeric OMT which is in contrast to the other monomeric OMT's found in Chrysosplenium. Further experiments have shown that the methylquercetin/quercetagetin 3'/5'-O-methyltransferase was an active monomeric enzyme with a molecular weight of 43 kDa. The importance of Ser 286 with regard to enzyme activity and cosubstrate-binding has been highlighted by replacing Ser 286 with various other amino acid residues which resulted in complete loss of activity towards flavonol substrates. It has been proposed that Ser 286 plays a role in maintaining the functionality of S-adenosyl-L-methionine binding site and active site of the enzyme.
   follows step 3, 5
14. UDP-α-D-glucose + 3,7,4'-trimethylquercetagetin => 3,7,4'-trimethylquercetagetin 3'-O-β-D-glucoside + UDP + H+ (EC 2.4.1; RXN-13874)
   enzyme: 3,7,4'-trimethylquercetagetin 3'-O-glucosyltransferase [Chrysosplenium americanum], gene not recorded (protein flavonol 3'-O-glucosyltransferase); inhibited by mercuriphenyl acetate, p-chloromercuribenzoate, Zn2+, N-ethylmaleimide, Fe2+, Cu2+; evidence: PMID 16663104, 6236078. Note: A flavonol glucosyltransferase identified from Chrysosplenium americanum was partially purified and its molecular function determined. The flavonol glucosyltransferase was highly substrate and position specific and glucosylated exclusively the 3'-position (B-ring) of 3,7,4'-trimethylquercetagetin (30% relative activity), 3,6,7,4'-tetramethylquercetagetin (30%), 2'-hydroxy 3,6,7,4'-tetramethylquercetagetin (80%) and 3,6,7,2',4'-pentamethylquercetagetin (100%) to yield 3,7,4'-trimethylquercetagetin 3'-O-β-D-glucoside, 3,6,7,4'-tetramethylquercetagetin 3'-O-β-D-glucoside, 2'-hydroxy 3,6,7,4'-tetramethylquercetagetin 3'-O-β-D-glucoside and 3,6,7,2',4'-pentamethylquercetagetin 3'-O-β-D-glucoside, respectively. The flavonol 3'-O-glucosyltransferase was first not separable from the co-eluting flavonol 2'-O-glucosyltransferase. However, both activities could later be resolved by utilizing a combination of UDP-glucuronic acid agarose and dye ligand affinity chromatography on a FPLC-system. The kinetic parameter of the glucosyltransgerase reaction was determined to follow an ordered bi-bi mechanism with UDP-α-D-glucose being the first substrate to bind and UDP the last product released from the enzyme-substrate complex. Although the formed glucosides feedbacks to the reaction in a noncompetitive manner their Ki is so high (mM range) compared to the low Km (uM range) that the reaction is not inhibited which coincides with the accumulation of the respective glucosides in Chrysosplenium tissues. The localization of the flavonol 3'-O-glucosyltransferase could be pinpointed to the periplasmatic region of the cell utilizing the immunogold labeling technique. It was also suggested that both the flavonol 2'- and 3'-O-glucosyltransferases are loosely associated with membrane structures which transport and eventually sequester the final glucosidic products into or near the cell wall
   follows step 4
15. S-adenosyl-L-methionine + 3,7-dimethylquercetagetin => H+ + 3,7,3'-trimethylquercetagetin + S-adenosyl-L-homocysteine (EC 2.1.1; RXN-9815)
   enzyme: methylquercetagetin 3'-O-methyltransferase [Chrysosplenium americanum], gene not recorded; evidence: PMID 3994393. Note: The partially purified O-methyltransferase from Chrysosplenium americanum was found to catalyze the O-methylation of 3,7-dimethylquercetagetin at the 3'-position. The enzyme neither used quercetin as substrate nor methylated any other position of 3,7-dimethylquercetagetin. The designation of the methyltransferase as 3'-O-methyltransferase has been questioned in a later publication which tagged the methyltransferase as 4'-O-methyltransferase. However, the methylation of 3,7-dimethylquercetagetin to form 3,7,3'-trimethylquercetagetin has not been retracted and awaits further clarification. When 3,6,7-trimethylquercetagetin was used as substrate in assays with partially purified O-methyltransferases 3,6,7,4'-tetramethylquercetagetin was identified through co-chromatography with reference compounds among the enzymatic products indicating the catalytic action of an 4'-methyltransferase on this substrate. However, the identity of the enzyme catalyzing this specific reaction remains to be resolved.
   follows step 1
16. S-adenosyl-L-methionine + 3,7,3'-trimethylquercetagetin => H+ + 3,6,7,3'-tetramethylquercetagetin + S-adenosyl-L-homocysteine (EC 2.1.1; RXN-9817)
   enzyme: methylquercetagetin 6-O-methyltransferase [Chrysosplenium americanum], gene not recorded; inhibited by K+, p-chloromercuribenzoate, EDTA, S-adenosyl-L-homocysteine (uncompetitive), 3,7,3'-trimethylquercetagetin (uncompetitive), Ca2+, Mn2+; evidence: PMID 3994393, 3994394. Note: A 6-O-methyltransferase involved in the sequential methylation of quercetin in Chrysosplenium americanum was identified, partially purified and biochemically characterized. The 6-O-methyltransferase was shown to catalyze the position-specific methylation of 3,7-dimethylquercetagetin to form 3,6,7-trimethylquercetagetin and yielding 3,6,7,3'-tetramethylquercetagetin when 3,7,3'-trimethylquercetagetin was used as substrate in the assay. Only one other hydroxyflavonol, i.e. 8-hydroxykaempferol (25% relative activity) was further accepted for methylation. Although not explicitly used as substrate in experiments 3,7,4'-trimethylquercetagetin is expected to be accepted by the 6-O-methyltransferase to form 3,6,7,4'-tetramethylquercetagetin as this is one of the main precursor metabolites on the way to the final polymethylated quercetin/quercetagetin glucosides. The 6-O-methyltransferase required Mg2+ for enzyme activity. As determined from catalytic data the 6-O-methylation follows the 4'-O-methylation in the stepwise methylation of quercetin. The 6-O-methyltransferase was inhibited by its own substrate indicating that their in vivo level was constantly lower than the Km of the enzyme hence providing a feedback loop to more upstreams located enzymes. From the kinetics of the reaction and reaction partners a sequential binding mechanism was concluded.

Genes (2): F6H, fomt1
